# N-fatty acyl-L-phenylalanine

SwissLipids class SLM:000782235.
Parent class: N-(fatty acyl)-L-alpha-amino acid
Formula: C10H9NO3R
SMILES: C(*)(=O)N[C@H](C([O-])=O)CC1=CC=CC=C1
ChEBI: CHEBI:149690
Lipid structures in the class: 2